# CEBPB (CCAAT/enhancer binding protein beta)

Organism: Gallus gallus
Source: PhosphoSitePlus regulatory sites

Modified sites with a known effect (1):
- K39 methylation: DCLAALNkLHPRAAG | process: transcription, altered | PMID 18647749

Protein type: DNA-binding; Motility/polarity/chemotaxis; Transcription factor
UniProt: Q05826
